Organism: Homo sapiens
Source: OmniPath curated transcription factor targets

Targets, with the resources that list them (2):
- TSG101 (tumor susceptibility 101): TRRUST; PMID 21556761
- TPO (thyroid peroxidase): TRRUST; PMID 8602863

Transcription factor: TTF2 (transcription termination factor 2)
